Organism: Homo sapiens

Regulation collected from pathway and interaction resources:
1. [this gene product] ([this gene product]) acts on [this gene product] [HINT, Kinexus, NetPath; PMID 19920073, 15964845, 12958364]
2. PDK1 ([Pyruvate dehydrogenase (acetyl-transferring)] kinase isozyme 1, mitochondrial) activates [this gene product] [Kinexus, SPIKE; PMID 18669648, 17053865]
3. PDPK1 (3-phosphoinositide-dependent protein kinase 1) activates [this gene product] [SIGNOR, SPIKE; PMID 15209375, 17053865]
4. GRK2 (G protein-coupled receptor kinase 2) acts on [this gene product] [HPRD, PhosphoPoint; PMID 11042191]
5. Signalling regulators without a cited paper, each acts on [this gene product]: AKT3 [PhosphoPoint]
6. Signalling regulators without a cited paper, each activates [this gene product]: PLCG1, PLCG2 [Wang]
7. Small molecules without a cited paper, each acts on [this gene product]: 25141092, 9829523 [CancerDrugsDB]
8. Phosphorylation at Thr514 by PDK1 [KEA; PMID 18669648]
9. Phosphorylation at Thr655 by [this gene product] [KEA; PMID 15964845]
10. Phosphorylation at Thr674 by [this gene product] [KEA; PMID 15964845]
11. Binding partners, no direction known: YWHAE [HPRD, SPIKE; PMID 15459208]

Intercellular roles and location: intracellular, plasma membrane, receptor
NetPath pathways: Epidermal growth factor receptor (EGFR); Wnt

Target: PRKCG
Identifier: P05129
Protein name: Protein kinase C gamma type